# 2,3-Butanediol (PW064417)

Organism: Escherichia coli (strain K12)
Category: Metabolic

## Summary
Metabolic pathway for 2,3-Butanediol synthesis in E. coli AV12 by expresing an sinthetic operon.

## Compounds and other labels in the diagram
Acetic acid; Acetoacetic acid; Acetoacetyl-CoA; Acetyl-CoA; Acetylphosphate; Magnesium